Curated lipid reactions of one Schizosaccharomyces pombe 972h- enzyme (SwissLipids):

- 1 Ceramide (d18:0) + 2 [ferrocytochrome b5] + 2 H+ + 1 O2 => 2 [ferricytochrome b5] + 2 H2O + 1 Ceramide (d18:1(4E)) [RHEA:46545]
- 2 [ferrocytochrome b5] + 1 Ceramide (d20:0) + 2 H+ + 1 O2 => 2 [ferricytochrome b5] + 1 Ceramide (d20:1(4E)) + 2 H2O [RHEA:55801]

Together, these records describe dsd1 (Sphingolipid delta(4)-desaturase, O59715), Schizosaccharomyces pombe 972h-.